BioModels BIOMD0000000624: Sluka2016 - Acetaminophen metabolism

Organism: Homo sapiens
Publication: PMID 27636091
Annotated as: GO:0042739, EFO:0004228

Sluka2016 - Acetaminophen metabolism
Liver metabolism of Acetaminophen: Acetaminophen (APAP) is metabolized in the liver in both Phase I and Phase II reactions. Phase II reactions convert APAP to APAP-glucuronide and APAP-sulfate. Phase I reactions involve Cytochrome P450 mediated (mostly Cyp450-2E1 and -1A2) conversion of APAP to N-acetyle-p-quinoneimine (NAPQI), which goes on to react with cellular nucleophiles such as glutathione (GSH). At high doses of APAP significant GSH depletion in hepatocyte occurs resulting in cell necrosis and and in extreme cases death.
This model is described in the article:
A Liver-Centric Multiscale Modeling Framework for Xenobiotics.
Sluka JP, Fu X, Swat M, Belmonte JM, Cosmanescu A, Clendenon SG, Wambaugh JF, Glazier JA.
PLoS ONE 2016; 11(9): e0162428
Abstract:
We describe a multi-scale, liver-centric in silico modeling framework for acetaminophen pharmacology and metabolism. We focus on a computational model to characterize whole body uptake and clearance, liver transport and phase I and phase II metabolism. We do this by incorporating sub-models that span three scales; Physiologically Based Pharmacokinetic (PBPK) modeling of acetaminophen uptake and distribution at the whole body level, cell and blood flow modeling at the tissue/organ level and metabolism at the sub-cellular level. We have used standard modeling modalities at each of the three scales. In particular, we have used the Systems Biology Markup Language (SBML) to create both the whole-body and sub-cellular scales. Our modeling approach allows us to run the individual sub-models separately and allows us to easily exchange models at a particular scale without the need to extensively rework the sub-models at other scales. In addition, the use of SBML greatly facilitates the inclusion of biological annotations directly in the model code. The model was calibrated using human in vivo data for acetaminophen and its sulfate and glucuronate metabolites. We then carried out extensive parameter sensitivity studies including the pairwise interaction of parameters. We also simulated population variation of exposure and sensitivity to acetaminophen. Our modeling framework can be extended to the prediction of liver toxicity following acetaminophen overdose, or used as a general purpose pharmacokinetic model for xenobiotics.

Compartments: Hepatocyte (size 1) FMA:68646, FMA:14515

Species
- X1: initial 0; fixed. Generic precursor to GSH.
- APAP: initial 0.1; CHEBI:46195. Acetaminophen (N-acetyl-p-aminophenol APAP). Formula: C8H9NO2 Mol. mass: 151.163 g/mol InChIKey: RZVAJINKPMORJF-UHFFFAOYSA-N Also known as: Paracetamol, 4-Acetamidophenol, Tylenol, APAP, Acetaminofen, Panadol, Datril, 4'-Hydroxyacetanilide, Algotropyl CHEBI:46195
- NAPQI: initial 0; CHEBI:29132. N-Acetyl paraquinone imine (NAPQI) Also known as: N-acetyl-4-benzoquinoneimine, Acetimidoquinone, N-Acetylbenzoquinoneimine, N-Acetyl-P-benzoquinoneimine, N-Acetyl-p-benzoquinone imine, N-acetyl-1,4-benzoquinone imine A CypP450 oxidation product of Acetaminophen. Molecular Formula: C8H7NO2 Molecular Weight: 149.14668 InChIKey: URNSECGXFRDEDC-UHFFFAOYSA-N CHEBI:29132
- GSH: initial 10; CHEBI:16856. Glutathione (GSH), reduced. gamma-L-Glutamyl-L-Cysteinyl-Glycine. Molecular formula: C10H17N3O6S Molar mass: 307.32 g/mol
- NAPQIGSH: initial 0; CHEBI:32639. N-Acetyl paraquinone imine - Glutathione Conjugate (NAPQIGSH) Product of the reaction of NAPQI and glutathion. Also known as:3-(glutathion-S-yl)acetaminophen, AA-Glutathion, AA-Gsh, Acetaminophen glutathion, Glutathione-S-acetaminophen conjugate, 3-Gsh-acetaminophen, 64889-81-2 Molecular Formula: C18H24N4O8S Molecular Weight: 456.47016 InChIKey: VFNAXGMNFCUWCI-RYUDHWBXSA-N CHEBI:32639
- APAPconj_Glu: initial 0; CHEBI:32636. Acetaminophen glucuronide 4-acetamidophenyl beta-D-glucopyranosiduronic acid Metabolic product of liver metabolism of Acetaminophen (APAP). Typically about 50% of an APAP dose ends up as the glucuronide. Molecular Formula: C14H17NO8 Molecular Weight: 327.28668 grams/mol InChIKey: IPROLSVTVHAQLE-BYNIDDHOSA-N CHEBI:32636
- APAPconj_Sul: initial 0; CHEBI:32635. Acetaminophen sulfate 4-acetamidophenyl beta-D-glucopyranosiduronic acid Metabolic product of liver metabolism of Acetaminophen (APAP). Typically about 25% of an APAP dose ends up as the sulfate. Also known as: Paracetamol Sulfate, N-Acetyl-4-aminophenol sulfate, N-(4-(Sulfooxy)phenyl)acetamide, Acetamide, N-(4-(sulfooxy)phenyl)- Molecular Formula: C8H9NO5S Molecular Weight: 231.22576 InChIKey: IGTYILLPRJOVFY-UHFFFAOYSA-N CHEBI:32635

Reactions
1. J0: APAP => NAPQI
   rate = Vmax_2E1_APAP * APAP / (Km_2E1_APAP + APAP)
   GO:0044237, GO:0045333, GO:0071704, PW:0000375, PMID 19219744, PMID 6424115
   J0: APAP -> NAPQI Metabolic conversion of APAP to NAPQI by oxidation via Cyp450's such 1A2 and 2E1. Phase I metabolism. MESH.2013:D050216 Metabolic Detoxication, Phase I isDescribedBy PubMed:19219744 Acetaminophen bioactivation by human cytochrome P450 enzymes and animal microsomes. (2009) isDescribedBy PubMed:6424115 N-acetyl-p-benzoquinone imine: a cytochrome P-450-mediated oxidation product of acetaminophen. (1984) isPartOf GO:0045333 cellular respiration is GO:0044237 cellular metabolic process, biological_process is GO:0071704 organic substance metabolic process
2. J1: GSH + NAPQI => NAPQIGSH
   rate = kNapqiGsh * NAPQI * GSH * compartment * compartment
   J1: GSH + NAPQI -> NAPQIGSH Reaction of (scavenging of) NAPQI by cellular GSH. is PW:0000373 glutathione conjugation pathway
3. J2 (biochemical reaction): X1 => GSH
   rate = kGsh * (GSHmax - GSH) * compartment
   GO:0004363
   J2: X1 -> GSH Synthesis of GSH, including via reduction of oxidized GSH (GSSG). is GO:0004363 glutathione synthase activity
4. J3: APAP => APAPconj_Glu
   rate = Vmax_PhaseIIEnzGlu_APAP * APAP / (Km_PhaseIIEnzGlu_APAP + APAP)
   GO:0052697
   J3: APAP -> APAPconj_Glu Conjugation of APAP with Glucuronic Acid. Phase II metabolism. is GO:0052697 xenobiotic glucuronidation
5. J4: APAP => APAPconj_Sul
   rate = Vmax_PhaseIIEnzSul_APAP * APAP / (Km_PhaseIIEnzSul_APAP + APAP)
   GO:0051923
   J4: APAP -> APAPconj_Sul Conjugation of APAP with Sulfate. Phase II metabolism. is GO:0051923 sulfations (phase II metabolism)

Parameters
Vmax_2E1_APAP = 2e-05 flux; Km_2E1_APAP = 1.29 millimolar; kNapqiGsh = 0.1 second order rate constant; kGsh = 0.0001 first order rate constant; GSHmax = 10 millimolar; Vmax_PhaseIIEnzGlu_APAP = 0.001 flux; Km_PhaseIIEnzGlu_APAP = 1 millimolar; Vmax_PhaseIIEnzSul_APAP = 0.000175 flux; Km_PhaseIIEnzSul_APAP = 0.2 millimolar